Reaction: 8,11-Eicosadienoic acid [side 1] = 8,11-Eicosadienoic acid [side 2]
Mass and charge balanced. Transport between compartments.
Compounds:
- 8,11-Eicosadienoic acid (MNXM489476; chebi:180356), C20H36O2, charge 0, SMILES CCCCCCCC/C=C/C/C=C/CCCCCCC(=O)O

The same reaction in each source database:
- BiGG: 8Z,11Z-Eicosadienoic Acid [model boundary] = 8Z,11Z-Eicosadienoic Acid [extracellular]
- BiGG: 8Z,11Z-Eicosadienoic Acid [cytosol] = 8Z,11Z-Eicosadienoic Acid [extracellular]
- VMH: 8Z,11Z-Eicosadienoic Acid [extracellular] => 8Z,11Z-Eicosadienoic Acid [cytosol]
- VMH: 8Z,11Z-Eicosadienoic Acid [lysosome] => 8Z,11Z-Eicosadienoic Acid [cytosol]

Names: EX M01207; HMR 0300

Source identifiers: BiGG EX_M01207_e, BiGG HMR_0300, VMH HMR_0300, VMH HMR_9758
MetaNetX MNXR156608
